Participants:
- heme b [ferroheme b(2−)]: CHEBI:60344; formula C34H30FeN4O4, charge -2; SMILES C=CC1=C(C)C2=Cc3c(C=C)c(C)c4n3[Fe-2]35n6c(c(C)c(CCC(=O)[O-])c6=CC6=[N+]3C(=C4)C(C)=C6CCC(=O)[O-])=CC1=[N+]25
- H2O2 [hydrogen peroxide]: CHEBI:16240; formula H2O2, charge 0; SMILES OO
- heme d cis-diol [heme d cis-diol(2−)]: CHEBI:62814; formula C34H32FeN4O6, charge -2; SMILES C=CC1=C(C)C2=[N+]3C1=Cc1c(C)c(C=C)c4n1[Fe-2]31n3c(c(C)c(CCC(=O)[O-])c3=CC3=[N+]1C(=C4)[C@](C)(O)[C@@]3(O)CCC(=O)[O-])=C2
Reaction SMILES (left to right): C=CC1=C(C)/C2=C/C3=C(C=C)C(C)=C4/C=C5/C(C)=C(CCC(=O)[O-])C6=[N+]5[Fe-2]5(N43)N3C(=C6)C(CCC(=O)[O-])=C(C)/C3=C/C1=[N+]25.[H]OO[H]>>C=CC1=C2/C=C3\[N+]4=C(C=C5C(CCC(=O)[O-])=C(C)/C6=C/C7=[N+]8/C(=C\C(=C1C)N2[Fe-2]84N56)C(C=C)=C7C)[C@](O)(CCC(=O)[O-])[C@@]3(C)O
Status: approved, chemically balanced.

Literature: PMID:8399141

These participants make up RHEA:33231: heme b + H2O2 = heme d cis-diol
Cross-references: MetaCyc RXN-8073
